Ligand: Serpine2
Organism: Mus musculus
Protein name: Glia-derived nexin

Receptors in cell-cell communication lists:
1. Lrp1 (Prolow-density lipoprotein receptor-related protein 1): listed by Baccin 2020, Cain 2020, ConnectomeDB2025, LIANA mouse consensus, NicheNet v1, Skelly 2018; inferred from the human pair; ecm ligand; curators' verdict: correct; PMID 14596620
2. A0A0R4J0I9: listed by OmniPath ligrecextra; stimulation; PMID 14596620
3. Plaur (Urokinase plasminogen activator surface receptor): listed by CellTalkDB; PMID 14679304, 8027043, 29501420